# CTP:2,3-bis-(O-geranylgeranyl)-sn-glycerol-1-phosphate cytidylyltransferase
KEGG reaction R08966

## Equation
CTP + 2,3-Bis-(O-geranylgeranyl)-sn-glycerol 1-phosphate <=> Diphosphate + CDP-2,3-bis-(O-geranylgeranyl)-sn-glycerol

## Compounds
- Diphosphate (C00013, H4P2O7)
- CTP (C00063, C9H16N3O14P3)
- 2,3-Bis-(O-geranylgeranyl)-sn-glycerol 1-phosphate (C04638, C43H73O6P)
- CDP-2,3-bis-(O-geranylgeranyl)-sn-glycerol (C18059, C52H85N3O13P2)

## Substrate-product pairs
- 2,3-Bis-(O-geranylgeranyl)-sn-glycerol 1-phosphate / CDP-2,3-bis-(O-geranylgeranyl)-sn-glycerol (RC00002)

## Pathways
- Glycerophospholipid metabolism (map00564)
- Biosynthesis of secondary metabolites (map01110)

## Enzymes
- CDP-2,3-bis-(O-geranylgeranyl)-sn-glycerol synthase (EC 2.7.7.67)

## Orthologs
- CDP-2,3-bis-(O-geranylgeranyl)-sn-glycerol synthase (carS, K19664)

## Cross-references
- RHEA: 25693
